Possible Homo sapiens genes, matched automatically to the figure's text: NAGS, SRR, CYP19A1, ARG1, PLEKHB1

Caption: (A) Specificity of L-tryptophan requirement as a function of species-specific systems-level pathway structure. (B) Multiple simultaneous specific auxotrophies as a result of single gene deletion. (C) Auxotrophies as a result of deletion of multiple isozymes. In K. pneumoniae str. KP11, argI and argF are both absent. (D) Pseudospecific auxotrophies in which the alternative to one nutrient requirement (e.g., shikimate) is the simultaneous requirement for multiple nutrients (e.g., L-phenylalanine, L-tryptophan, and L-tyrosine).
Paper: Metabolic and genetic basis for auxotrophies in Gram-negative species. Yara Seif, et al. Proc Natl Acad Sci U S A. 2020 Mar 17;117(11):6264-6273. PMC7084086, F4
Pathway figure: Specificity of L-tryptophan requirement as a function of species-specific systems-level pathway structure
